# Aceneuramic acid (JAN/USAN)
KEGG drug D11016
Also called: Acenobel (TN)

## Properties
Formula: C11H19NO9
Exact mass: 309.1060
Mol weight: 309.27

## Efficacy
Myopathy treatment

## Metabolism
Enzyme: NPL

## Class
Metabolizing enzyme substrate
DG03304  NPL substrate

## Classification
Anatomical Therapeutic Chemical (ATC) classification > M MUSCULO-SKELETAL SYSTEM > M09 OTHER DRUGS FOR DISORDERS OF THE MUSCULO-SKELETAL SYSTEM > M09A OTHER DRUGS FOR DISORDERS OF THE MUSCULO-SKELETAL SYSTEM > M09AX Other drugs for disorders of the musculo-skeletal system > M09AX05 Aceneuramic acid
Therapeutic category of drugs in Japan > 1  Agents affecting nervous system and sensory organs > 19  Other agents affecting nervous system and sensory organs > 190  Other agents affecting nervous system and sensory organs > 1900  Other agents affecting nervous system and sensory organs
Drug groups > Metabolizing enzyme substrate > DG03304  NPL substrate > DG02580  Aceneuramic acid
New drug approvals in Japan [br08318.html] > Drugs with new active ingredients
New drug approvals in the USA, Europe and Japan [br08328.html] > Approval dates by FDA, EMA and PMDA
Drug metabolizing enzymes and transporters [br08309.html] > Drug metabolizing enzymes

## Comment
Treatment of hereditary inclusion body myopathy (HIBM)
Same as: C00270 C22382
Therapeutic category: 1900
ATC code: M09AX05
Chemical structure group: DG02580
Product (DG02580): D11016<JP>

## Cross-references
CAS: 131-48-6
PubChem: 348350488
ChEBI: 173082
PDB-CCD: SI3[PDBj]
